RYR1: innate immunity interactions
Curated in InnateDB. Organism: Homo sapiens.

PLCG1 interacts with RYR1 (physical association). peptide array, PMID 17474147